Reaction: 3'-Phosphoadenylyl sulfate + Guaiacol <-> Adenosine 3',5'-bisphosphate + Guaiacol sulfate (SABIO-RK)

Mus musculus: aryl sulfotransferase (EC 2.8.2.1), Sult1c1 (Q80VR3). Source: Molecular cloning and expression of a cDNA encoding an olfactory-specific mouse phenol sulphotransferase (PMID 9560327).
  - Guaiacol + 3'-Phosphoadenylyl sulfate => Guaiacol sulfate + Adenosine 3',5'-bisphosphate; tissue olfactory organ; rate law Michaelis-Menten; recombinant; pH 6.4, 37 °C; Vmax 6.783e-07 ± 6.167e-08 mol s^-1 g^-1, concentration(3'-Phosphoadenylyl sulfate) 1e-05 M, concentration(Guaiacol) 1e-06 to 5e-06 M, Km(Guaiacol) 3.15e-06 ± 3.7e-07 M